Pathway: anguibactin biosynthesis
Organism: Vibrio anguillarum (strain ATCC 68554 / 775) (Listonella anguillarum)

Class: Siderophore biosynthesis

Member: Anguibactin system regulator, gene angR, UniProt Q6W4T3
  Function: Bifunctional protein that plays an essential role in virulence. Plays a role in both production of the siderophore anguibactin and regulation of iron transport genes.
  Evidence for the pathway: experimental (PMID:10569768)
Member: Probable anguibactin biosynthesis thioesterase AngT, gene angT, UniProt Q6W4T2, EC 3.1.2.-
  Function: Probable thioesterase. Involved in anguibactin production, but is not essential for virulence or iron transport gene expression.
  Evidence for the pathway: experimental (PMID:10569768)
Member: Histidine decarboxylase, gene hdc, UniProt Q56581, EC 4.1.1.22
  L-histidine + H(+) = histamine + CO2 [RHEA:20840]
  Cofactors: pyridoxal 5'-phosphate
